Pathway: S-adenosylmethioninamine biosynthesis
Organism: Dictyostelium discoideum (Social amoeba)

Class: Amine and polyamine biosynthesis

Sub-pathway: S-adenosylmethioninamine from S-adenosyl-L-methionine
Step 1 of 1: S-adenosylmethionine decarboxylase proenzyme, gene amd1, UniProt Q8T1E3, EC 4.1.1.50
  S-adenosyl-L-methionine + H(+) = S-adenosyl 3-(methylsulfanyl)propylamine + CO2 [RHEA:15981]
  Cofactors: pyruvate
  Function: S-adenosylmethionine decarboxylase is essential for the biosynthesis of spermine and spermidine. The alpha subunit contains the active site (By similarity).
